Inhibitors of metabolism in melanoma therapy
Organism: Homo sapiens. WikiPathways WP5609.
Classified as: gluconeogenesis pathway; citric acid cycle pathway; glycolysis/gluconeogenesis pathway; melanoma pathway; glycolysis pathway; altered metabolic pathway

Key metabolic pathways in melanoma, glycolytic pathway, TCA cycle, glutamine metabolism, and oxidative phosphorylation, with potential therapeutic targets and inhibitors. Inhibitors targeting critical metabolic nodes are outlined in teal. 

This pathway is based on Figure 1 in Shen et al.

Steps of the pathway (the order is not curated; it follows the arrows of the diagram):
1. Glucose is linked to Glucose (inhibited by 2-Deoxy-D-glucose; stimulated by SLC2A1)
2. Glucose => Glucose-6P
3. Glucose-6P + NADP => PGLS + NADPH (catalysed by G6PD)
4. Glucose-6P => Fructose 6P (dashed line)
5. Fructose 6P => Fructose 1,6-bisphosphate (catalysed by PFKFB2)
6. Fructose 1,6-bisphosphate => P-enolpyruvate (dashed line)
7. P-enolpyruvate => Pyruvate (catalysed by (PKM1, PKM2, PKLR))
8. Pyruvate is linked to Pyruvate
9. Pyruvate => Acetyl-CoA (catalysed by PDHA1:DLAT:DLD complex)
10. Acetyl-CoA -> Citric acid
11. Citric acid -> Isocitric acid
12. Isocitric acid -> alpha-Ketoglutaric acid
13. alpha-Ketoglutaric acid -> succinyl-CoA
14. succinyl-CoA -> Succinate
15. Succinate -> Fumarate
16. Fumarate -> Malate
17. Malate -> Oxaloacetate
18. Oxaloacetate -> Acetyl-CoA
19. (BRAF, RAF1, ARAF) -> (MAP2K1, MAP2K2)
20. (BRAF, RAF1, ARAF) -| MITF
21. (MAP2K1, MAP2K2) -> (MAPK1, MAPK3)
22. (MAPK1, MAPK3) -> (RPS6KA3, RPS6KA2, RPS6KA1)
23. (RPS6KA3, RPS6KA2, RPS6KA1) -> PFKFB2
24. MITF -> PPARGC1A
25. (AZD8055, AZD2014) -| MTOR:RPTOR:MLST8 complex
26. MTOR:RPTOR:MLST8 complex -> PPARGC1A
27. (SR-18292, XCT790) -| PPARGC1A
28. 2-AAPA -| GSR
29. MTyr-OANPs -> L-Tyrosine
30. L-Tyrosine => L-DOPA
31. L-DOPA => Indole-5,6-quinone
32. Indole-5,6-quinone -| (PKM1, PKM2, PKLR)
33. (DET, DETD-35) catalyses GPX4
34. L-OOH => L-OH (catalysed by GPX4)
35. AZD3965 -| SLC16A1
36. DCA -| PDK
37. PDK -> PDHA1:DLAT:DLD complex
38. NAM => NMN (catalysed by NAMPT)
39. NAM => NAD
40. NMN => NAD
41. Etomoxir -| CPT1A
42. (FK866, GMKX1778) -| NAMPT
43. Acetate => Acetyl-CoA (catalysed by ACSS1)
44. FA-CoA => Acetyl-CoA (catalysed by CPT1A)
45. Gamitrinib -| TRAP1
46. Glutamine is linked to Glutamine (stimulated by SLC1A5)
47. Glutamine => Glutamate (catalysed by GLS)
48. Glutamate => alpha-Ketoglutaric acid
49. (BPTES, CB-839, L-DON) -| GLS
50. (OPi, Phenformin) -| [Electron transport chain: OXPHOS system in mitochondria]
51. Glutathione => GSSG (catalysed by GPX4)
52. GSSG + NADPH => Glutathione + NADP (catalysed by GSR)
53. Lactate <=> Pyruvate (catalysed by (LDHA, LDHB))
54. Lactate is linked to Lactate (stimulated by SLC16A3)
55. Lactate is linked to Lactate (stimulated by SLC16A1)

Gene products (36): GLS, MAPK1, RPS6KA3, TRAP1, ACSS1, SLC1A5, RPS6KA2, PGLS, GSR, NAMPT, SLC16A1, CPT1A, SLC16A3, PKM, LDHA, SLC2A1, LDHB, PFKFB2, PKLR, G6PD, GPX4, PDHA1, DLAT, DLD, RPS6KA1, MAPK3, BRAF, RAF1, ARAF, MITF, MAP2K1, MAP2K2, PPARGC1A, MTOR, RPTOR, MLST8

Small molecules: OPi, FK866, SR-18292, L-Tyrosine, DET, NMN, 2-AAPA, DCA, BPTES, AZD8055, GSSG, XCT790, Glutathione, L-OH, Citric acid, Etomoxir, Acetate, Indole-5,6-quinone, Glucose, AZD2014, NADPH, FA-CoA, NAM, 2-Deoxy-D-glucose, Gamitrinib, L-DOPA, AZD3965, MTyr-OANPs, Pyruvate, Lactate, P-enolpyruvate, Fructose 6P, Acetyl-CoA, Glucose-6P, Isocitric acid, alpha-Ketoglutaric acid, succinyl-CoA, Succinate, Fumarate, Malate, Oxaloacetate, Glutamate, Glutamine, CB-839, L-DON, Fructose 1,6-bisphosphate, NADP, DETD-35, L-OOH, GMKX1778, NAD, Phenformin

Linked pathways: Electron transport chain: OXPHOS system in mitochondria; TCA cycle
Notes on components:
- TRAP1: Mitochondrial Hsp90
- Glucose-6P: Glucose-6-Phosphate (2-)
Literature for components:
- FK866: PMID 29309612
- DET: PMID 35231572
- 2-AAPA: PMID 30086340
- ACSS1: PMID 39579354
- DCA: PMID 31375515
- BPTES: PMID 26699902
- AZD8055: PMID 25297634
- XCT790: PMID 37758066
- Etomoxir: PMID 37419033
- 2-Deoxy-D-glucose: PMID 25218591, 39536973
- Gamitrinib: PMID 27043285
- MTyr-OANPs: PMID 38862714
- Glutamine: PMID 32620791
- CB-839: PMID 34862480
- L-DON: PMID 26139106
- RPS6KA1: PMID 29440170
- BRAF: PMID 23477830
References:
- Ishak Gabra MB et al. (2020) Dietary glutamine supplementation suppresses epigenetically-activated oncogenic pathways to inhibit melanoma tumour growth. Nat Commun. PMID 32620791
- Li X et al. (2018) Glutathione reductase-mediated thiol oxidative stress suppresses metastasis of murine melanoma cells. Free Radic Biol Med. PMID 30086340
- Haq R et al. (2013) Oncogenic BRAF regulates oxidative metabolism via PGC1α and MITF. Cancer Cell. PMID 23477830
- Houles T et al. (2018) RSK Regulates PFK-2 Activity to Promote Metabolic Rewiring in Melanoma. Cancer Res. PMID 29440170
- Jeong DI et al. (2025) Cellulose nanocrystal-annealed hydrogel system for local chemo-metabolic therapy of melanoma. J Control Release. PMID 39536973
- Aloia A et al. (2019) A Fatty Acid Oxidation-dependent Metabolic Shift Regulates the Adaptation of BRAF-mutated Melanoma to MAPK Inhibitors. Clin Cancer Res. PMID 31375515
- Hernandez-Davies JE et al. (2015) Vemurafenib resistance reprograms melanoma cells towards glutamine dependence. J Transl Med. PMID 26139106
- Shen D et al. (2025) Metabolic reprogramming in melanoma therapy. Cell Death Discov. PMID 40617808
- Chen Y et al. (2024) Nutrient-delivery and metabolism reactivation therapy for melanoma. Nat Nanotechnol. PMID 38862714
- Stine ZE et al. (2022) Targeting cancer metabolism in the era of precision oncology. Nat Rev Drug Discov. PMID 34862480
- Hlavaty SI et al. (2024) ACSS1-dependent acetate utilization rewires mitochondrial metabolism to support AML and melanoma tumor growth and metastasis. Cell Rep. PMID 39579354
- Fontana F et al. (2024) PGC1-α-driven mitochondrial biogenesis contributes to a cancer stem cell phenotype in melanoma. Biochim Biophys Acta Mol Basis Dis. PMID 37758066
- Chang MT et al. (2022) Phyto-sesquiterpene lactones DET and DETD-35 induce ferroptosis in vemurafenib sensitive and resistant melanoma via GPX4 inhibition and metabolic reprogramming. Pharmacol Res. PMID 35231572
- Zhang D et al. (2014) 2-Deoxy-D-glucose targeting of glucose metabolism in cancer cells as a potential therapy. Cancer Lett. PMID 25218591
- Shin S et al. (2023) Fatty acid oxidation supports melanoma cell migration through autophagy regulation. Biochem Biophys Res Commun. PMID 37419033
- Audrito V et al. (2018) Nicotinamide Phosphoribosyltransferase (NAMPT) as a Therapeutic Target in BRAF-Mutated Metastatic Melanoma. J Natl Cancer Inst. PMID 29309612
- Gopal YN et al. (2014) Inhibition of mTORC1/2 overcomes resistance to MAPK pathway inhibitors mediated by PGC1α and oxidative phosphorylation in melanoma. Cancer Res. PMID 25297634
- Rodrigues MF et al. (2016) Enhanced OXPHOS, glutaminolysis and β-oxidation constitute the metastatic phenotype of melanoma cells. Biochem J. PMID 26699902
- Zhang G et al. (2016) Targeting mitochondrial biogenesis to overcome drug resistance to MAPK inhibitors. J Clin Invest. PMID 27043285